Alternative splicing events confirmed by RNA-Seq

Organism: Plasmodium falciparum 3D7
Source: Malaria Parasite Metabolic Pathways (MPMP)

Roles in the map and the genes that fill them:
- PF3D7_0107000: centrin-1
- PF3D7_0109900
- PF3D7_0202900: palmitoyltransferase, putative
- PF3D7_0205700
- PF3D7_0209100: patatin-like phospholipase 1; PNPLA1
- PF3D7_0210100: 60S ribosomal protein L37ae, putative
- PF3D7_0206900: merozoite surface protein 5
- PF3D7_0304400
- PF3D7_0310600: SAC3/GNAP family-related protein, putative
- PF3D7_0313700: conserved Plasmodium protein, unknown function
- PF3D7_0314100: vesicle transport v-SNARE protein, putative
- PF3D7_0401600
- PF3D7_0414900
- PF3D7_0417500: memo-like protein
- PF3D7_0526200: ADP-ribosylation factor GTPase-activating protein 2
- PF3D7_0527600
- PF3D7_0529400: conserved Plasmodium protein, unknown function
- PF3D7_0628300: choline/ethanolaminephosphotransferase, putative
- PF3D7_0606100: RNA-binding protein, putative
- PF3D7_0613000: conserved Plasmodium protein, unknown function
- PF3D7_0619000: fpl domain-containing protein, putative
- PF3D7_0832200: Plasmodium exported protein (PHISTa-like), unknown function
- PF3D7_0831600: cytoadherence linked asexual protein 8
- PF3D7_0701900: Plasmodium exported protein, unknown function
- PF3D7_0729600: cox assembly mitochondrial protein, putative
- PF3D7_0810900
- PF3D7_0803600
- PF3D7_0805000: alpha/beta hydrolase, putative
- PF3D7_0902600: serine/threonine protein kinase, FIKK family
- PF3D7_0905700: autophagy-related protein 3, putative
- PF3D7_0903600: conserved Plasmodium protein, unknown function
- PF3D7_0911500: conserved Plasmodium protein, unknown function
- PF3D7_0918200
- PF3D7_0921000
- PF3D7_0928000: COX6b cytochrome c oxidase subunit 6B, putative
- PF3D7_0930600: peptidyl-prolyl cis-trans isomerase
- PF3D7_0936000
- PF3D7_1002400: transformer-2 protein homolog beta, putative
- PF3D7_1015200: cysteine--tRNA ligase, putative
- PF3D7_1015600: heat shock protein 60
- PF3D7_1038000: antigen UB05
- PF3D7_1104700: DNA-directed RNA polymerase III subunit RPC8, putative
- PF3D7_1114100: rhomboid protease ROM1
- PF3D7_1116200: pyridoxine biosynthesis protein PDX2
- PF3D7_1119500: AP-4 complex subunit mu, putative
- PF3D7_1126300: DnaJ protein, putative
- PF3D7_1136500: casein kinase 1
- PF3D7_1203900: ubiquitin-conjugating enzyme E2
- PF3D7_1212300: WD repeat-containing protein, putative
- PF3D7_1212600
- PF3D7_1217100: meiotic recombination protein SPO11, putative
- PF3D7_1221100: conserved Plasmodium protein, unknown function
- PF3D7_1234200
- PF3D7_1313800: conserved Plasmodium membrane protein, unknown function
- PF3D7_1315600: CDP-diacylglycerol--inositol 3-phosphatidyltransferase phosphatidylinositol synthase
- PF3D7_1316000: protein kinase, putative
- PF3D7_1321500
- PF3D7_1326400: translation initiation factor eIF-2B subunit gamma, putative
- PF3D7_1330400: ER lumen protein retaining receptor 1, putative
- PF3D7_1351100: conserved protein, unknown function
- PF3D7_1352600: protein kinase, putative
- PF3D7_1356700: DnaJ protein, putative
- PF3D7_1360900: RNA-binding protein, putative
- PF3D7_1361500: ph domain-containing protein, putative
- PF3D7_1409200
- PF3D7_1411000: conserved Plasmodium protein, unknown function
- PF3D7_1411100: conserved Plasmodium membrane protein, unknown function
- PF3D7_1412900
- PF3D7_1427400
- PF3D7_1435700
- PF3D7_1449300: transcription factor IIIb subunit, putative
- PF3D7_1455200: methyltransferase aamt
- PF3D7_1460900: ribosomal protein S10, apicoplast, putative
- PF3D7_1463900: rhoptry neck protein 11, putative
- PF3D7_1468500: derlin-1

Category: Genetic Information Processing > Transcription- Biogenesis of RNA
